Pathway: tetrahydrofolate interconversion
Organism: Spiroplasma citri

Class: One-carbon metabolism

Member: Bifunctional protein FolD, gene folD, UniProt Q14NV1, EC 1.5.1.5, 3.5.4.9
  (6R)-5,10-methylene-5,6,7,8-tetrahydrofolate + NADP(+) = (6R)-5,10-methenyltetrahydrofolate + NADPH [RHEA:22812]
  (6R)-5,10-methenyltetrahydrofolate + H2O = (6R)-10-formyltetrahydrofolate + H(+) [RHEA:23700]
  Function: Catalyzes the oxidation of 5,10-methylenetetrahydrofolate to 5,10-methenyltetrahydrofolate and then the hydrolysis of 5,10-methenyltetrahydrofolate to 10-formyltetrahydrofolate.
  Evidence for the pathway: by sequence model
